PIF1 (SGD:S000004526)
GO-CAM causal activity model. Organism: Saccharomyces cerevisiae S288C.

Annotated activities:
- PIF1 has DNA helicase activity [PMID 8253734]
- PIF1 (contributes to G-quadruplex unwinding activity) has G-quadruplex DNA binding [PMID 23657261]
- PIF1 acts in telomere maintenance [PMID 10926538]
- PIF1 acts in replication fork reversal [PMID 26411679]
- PIF1 acts in double-strand break repair involved in meiotic recombination [PMID 42095273]
- PIF1 acts in negative regulation of telomere maintenance via telomerase [PMID 16121131]
- PIF1 acts in telomere maintenance via recombination [PMID 23390378]
- PIF1 acts in DNA recombination [PMID 1849081]
- PIF1 acts in DNA replication [PMID 31744872]
- PIF1 acts in double-strand break repair via break-induced replication [PMID 24025772]
- PIF1 acts in chromosome organization [PMID 8287473]
- PIF1 has single-stranded DNA binding [PMID 23596008]
- PIF1 has telomerase inhibitor activity [PMID 16121131]
Other statements:
- PIF1 (located in mitochondrial membrane) [PMID 20655619]
- PIF1 (located in mitochondrion) [PMID 14576278]
- PIF1 (located in mitochondrion) [PMID 16823961]
- PIF1 (located in mitochondrion) [PMID 1849081]
- PIF1 (located in nuclear replication fork) [PMID 26981397]
- PIF1 (located in replication fork) [PMID 26411679]